synaptosomal-associated protein 29
KEGG ortholog K08509
Symbol: SNAP29

## Pathways
* SNARE interactions in vesicular transport (map04130)
* Autophagy - animal (map04140)
* Lysosome (map04142)

## Diseases
* CEDNIK syndrome (H00799)

## Functional classification
* KEGG Orthology (KO) > Brite Hierarchies > Protein families: genetic information processing > Membrane trafficking
* Membrane trafficking > Exocytosis > Small GTPases and associated proteins > Rab associated proteins
* Membrane trafficking > SNARE > SNAP-25 (Qb,c) > SNAP-29

## Genes in model organisms
* Homo sapiens (human): SNAP47, SNAP29
* Mus musculus (house mouse): Snap29
* Drosophila melanogaster (fruit fly): Snap29
* Caenorhabditis elegans (nematode): snap-29
* Arabidopsis thaliana (thale cress): SNAP29
* Rattus norvegicus (rat): Snap29
* Danio rerio (zebrafish): snap29

## References
* Kang J et al. Essential roles of snap-29 in C. elegans. Dev Biol 355:77-88 (2011) doi:10.1016/j.ydbio.2011.04.013
